Curated chemical-gene interactions, Comparative Toxicogenomics Database
Organism: Mus musculus

Effects on cell and tissue processes:
- [Atrazine affects galactose metabolic process] which results in increased abundance of the compound, in Liver (PMID 33485040)

Compound: Galactitol (MeSH D004376)
